Organism: Homo sapiens
Source: CORUM
Cell line: human kidney membrane fractions
Purification: anti bait coimmunoprecipitation
Reference: PMID 25012180

Subunits (2):
- ATP1A1 (ATPase Na+/K+ transporting subunit alpha 1): Sodium/potassium-transporting ATPase subunit alpha-1
- ATP1B1 (ATPase Na+/K+ transporting subunit beta 1): Sodium/potassium-transporting ATPase subunit beta-1

Complex: ATP1A1-ATP1B1 complex
The ATP1B1 subunit regulates the number of sodium pumps transported to the plasma membrane (PubMed:19694409).
Functions: sodium ion transmembrane transport
